RHEA:49964: 5,10-dihydrophenazine + O2 = phenazine + H2O2

Left side:
- 5,10-dihydrophenazine: CHEBI:132008; formula C12H10N2, charge 0; SMILES c1ccc2c(c1)Nc1ccccc1N2
- O2 [dioxygen]: CHEBI:15379; formula O2, charge 0; SMILES O=O
Right side:
- phenazine: CHEBI:36674; formula C12H8N2, charge 0; SMILES c1ccc2nc3ccccc3nc2c1
- H2O2 [hydrogen peroxide]: CHEBI:16240; formula H2O2, charge 0; SMILES OO
Reaction SMILES (left to right): C1=CC2=C(C=C1)NC1=C(C=CC=C1)N2.O=O>>C1=CC=C2N=C3C=CC=CC3=NC2=C1.[H]OO[H]
Status: approved, chemically balanced.
Cross-references: MetaCyc RXN-17696; KEGG R11573
Comment: This reaction can occur spontaneousely.

Literature: PMID:23897464
